APOBEC3A (apolipoprotein B mRNA editing enzyme catalytic subunit 3A)
Homo sapiens, CollecTRI2

Regulator class: candidate transcription cofactor
Content: signed links from curated resources and from text mining of abstracts (ExTRI2); counts in brackets are statements of an increase or a decrease

Activated targets (8):
- APOBEC3B (apolipoprotein B mRNA editing enzyme catalytic subunit 3B): ExTRI2; PMID 23213177
- CD274 (CD274 molecule): ExTRI2 (3 up, 0 down); PMID 34045311
- CD86 (CD86 molecule): ExTRI2; PMID 33483601
- CDA (cytidine deaminase): ExTRI2; PMID 38155930
- IL12B (interleukin 12B): ExTRI2; PMID 33483601
- IL1B (interleukin 1 beta): ExTRI2; PMID 33483601
- IL23A (interleukin 23 subunit alpha): ExTRI2; PMID 33483601
- IL6 (interleukin 6): ExTRI2; PMID 33483601

Repressed targets (1):
- ISG15 (ISG15 ubiquitin like modifier): ExTRI2; PMID 35549556

Targets with no sign in the literature, given a positive sign by the database's default rules (3):
- HMCES (5-hydroxymethylcytosine binding, ES cell specific): ExTRI2; PMID 33788831
- SDHB (succinate dehydrogenase complex iron sulfur subunit B): ExTRI2; PMID 28204537
- WT1 (WT1 transcription factor): ExTRI2; PMID 25807502
